Revisiting the PD-1 pathway
Revisiting the PD-1 pathway. Nikolaos Patsoukis, et al. Sci Adv. 2020 Sep;6(38):eabd2712. PMC7500922, F5

(A) During cancer-driven emergency myelopoiesis, PD-1 is up-regulated on CMPs but mostly in GMPs and inhibits signaling and metabolic reprogramming mediated by growth factors driving emergency myelopoiesis, resulting in accumulation of immature myeloid cells and immunosuppressor MDSCs, and decreased systemic output of effector myeloid cells. (B) PD-1 ablation in myeloid cells promotes signaling and metabolic reprogramming mediated by growth factors of emergency myelopoiesis and leads to the output of effector myeloid cells with improved antigen-presenting function that drive T effector memory cell responses and antitumor protection. HSC, hematopoietic stem cell; CMP, common myeloid progenitor; GMP, granulocyte/monocyte progenitor; MDP, monocyte/dendritic cell progenitor; CDP, common dendritic cell progenitor; DC, dendritic cell; CSF, cancer-produced soluble factor.

Automatic matches of the figure's words to Homo sapiens gene names (unchecked): PDCD1
